MAP4K5 (Homo sapiens): relations recorded in PhosphoSitePlus

MAP4K5 controls phosphorylation of GSK3B [PMID 7980435, 8985174, 9722592, 10716737, 11035810, 11254732 and 341 more].